HSD3B7 deficiency in bile acid biosynthesis
KEGG network element N00810, Homo sapiens
Type: Variant

[Definition]
Cholesterol -- (CYP7A1,CYP7B1,CYP39A1) >> HSD3B7*

[Steps]
Step 1: Cholesterol is processed by (CYP7A1,CYP7B1,CYP39A1).
Step 2: The mutant HSD3B7* fails to act on the product of (CYP7A1,CYP7B1,CYP39A1).

[Variants]
80270v1 (HSD3B7*)  HSD3B7 deficiency

[Metabolites]
Cholesterol (C00187)

[Genes]
CYP7A1; cytochrome P450 family 7 subfamily A member 1 (GeneID 1581)
CYP7B1; cytochrome P450 family 7 subfamily B member 1 (GeneID 9420)
CYP39A1; cytochrome P450 family 39 subfamily A member 1 (GeneID 51302)
HSD3B7; hydroxy-delta-5-steroid dehydrogenase, 3 beta- and steroid delta-isomerase 7 (GeneID 80270)

[Network maps]
Bile acid biosynthesis (nt06022)

[Diseases]
Congenital bile acid synthesis defect (H00628)

[References]
Cheng JB et al. Molecular genetics of 3beta-hydroxy-Delta5-C27-steroid oxidoreductase deficiency in 16 patients with loss of bile acid synthesis and liver disease. J Clin Endocrinol Metab 88:1833-41 (2003) doi:10.1210/jc.2002-021580
